MNXR131549: benzoin aldolase

Reaction: Anisoin = 2 4-methoxybenzaldehyde
Mass and charge balanced.
Compounds:
- Anisoin (MNXM167070; sabiorkM:28070), C16H16O4, charge 0, SMILES COC1=CC=C(C(=O)C(O)C2=CC=C(OC)C=C2)C=C1
- 4-methoxybenzaldehyde (MNXM20164; chebi:28235), C8H8O2, charge 0, SMILES COC1=CC=C(C=O)C=C1
EC numbers: 4.1.2.38 (benzoin aldolase)

The same reaction in each source database:
- SABIO-RK 12864: Anisoin = 2 4-Methoxybenzaldehyde
